ARHGAP28: pathway-derived functional interactions
Reactome functional interaction network. Organism: Homo sapiens.

- ARHGAP28 acts on [catalysis] RHOA.